Involvement of K Ca3.1 in the TGF/Smad 2/3 signalling pathway
Human lung myofibroblast TGFβ1-dependent Smad2/3 signalling is Ca2+-dependent and regulated by KCa3.1 K+ channels. Katy M Roach, et al. Fibrogenesis Tissue Repair. 2015;8:5. PMC4379608, Figure 7

The involvement of K Ca3.1 in the TGF/Smad 2/3 signalling pathway. A diagrammatic representation of how Smad2/3 phosphorylation and subsequent nuclear translocation is reliant on an influx of extracellular Ca2+ and KCa3.1 ion channels. TGFβ1 stimulation triggers an influx of extracellular Ca2+, which in turns opens Ca2+-activated KCa3.1 K+ channels. KCa3.1 opening maintains a negative membrane which in turn promotes Ca2+ entry. Phosphorylation of Smad2/3 and therefore its downstream effects such as translocation and gene transcription are heavily reliant on Ca2+. KCa3.1 channel inhibition reduces Ca2+ entry, which in turn reduces Smad2/3 phosphorylation and nuclear translocation, and thus reduces TGFβ1-dependent gene transcription.

Candidate Homo sapiens genes, from OCR of the figure and alias matching: SMAD4, SMAD1, SMAD5, SMAD9, SMAD3, KCNN4, TGFB1, KRIT1, SMAD7, SMAD6, SMAD2
